1,2-propanediol degradation in Levilactobacillus brevis (strain ATCC 367 / BCRC 12310 / CIP 105137 / JCM 1170 / LMG 11437 / NCIMB 947 / NCTC 947) (Lactobacillus brevis)

Class: Polyol metabolism

Member: Phosphate propanoyltransferase, gene pduL (LVIS_1608), UniProt Q03Q37, EC 2.3.1.222
  propanoyl-CoA + phosphate = propanoyl phosphate + CoA [RHEA:28046]
  Cofactors: Zn(2+)
  Location: Bacterial microcompartment
